An enzyme class
Reactions measured:
- H+ + NADPH + Menadione <-> NADP+ + Menadiol

EC 1.6.5.12, demethylphylloquinone reductase (SABIO-RK enzyme)
Other names: demethylphylloquinone:NADPH oxidoreductase
Class: Oxidoreductases > Acting on NADH or NADPH > With a quinone or similar compound as acceptor